Target: ATE1
Organism: Homo sapiens
Identifier: O95260
Protein name: Arginyl-tRNA--protein transferase 1

Regulation collected from pathway and interaction resources:
ATM (Serine-protein kinase ATM) acts on ATE1 [SPIKE; PMID 17525332]
ATR (Serine/threonine-protein kinase ATR) acts on ATE1 [SPIKE; PMID 18077418]
FOXP3 (Forkhead box protein P3) regulates transcription of ATE1 [HTRIdb; PMID 20554955]
STAT6 (Signal transducer and activator of transcription 6) regulates transcription of ATE1 [PAZAR; PMID 21828071]

Intercellular roles and location: intracellular